SYCP2: pathway-derived functional interactions
Reactome functional interaction network. Organism: Homo sapiens.

- SYCP2 acts on and is acted on by [catalysis, same complex, shared input] H2AX, H3-4, H4C1, RAD21, REC8, SMC1A, SMC1B, SMC3, STAG1, STAG2, STAG3, SYCP3.
- SYCP2 is acted on by [catalysis, same complex, shared input] ATR, BRCA1.
- SYCP2 is acted on by [expression control] EP300.
- SYCP2 is functionally linked, without direction, to [same complex, shared input] ACD, DIDO1, FKBP6, HSPA2, LMNA, LMNB1, POT1, SUN1, SUN2, SYCE1, SYCE2, SYCE3, SYCP1, SYNE1, SYNE2, TERF1, TERF2, TERF2IP, TEX12, TINF2, UBE2I.